tetrathionate reductiuon II (to trithionate)

1 reaction in ModelSEED biochemistry, ordered through shared intermediates.

1. RXN-8362.c (rxn24858): Tetrathionate => S + Trithionate. dG'0 -0.0 +/- 2.1 kcal/mol (dGPredictor)

Classes: Tetrathionate Reduction; Sulfur Compound Metabolism; Inorganic Nutrient Metabolism; Degradation/Utilization/Assimilation